MNXR191811: uracil/thymine dehydrogenase

Reaction: barbiturate (MNXM1105971) + a reduced two electron carrier (MNXM36) = Uracil (MNXM1368457) + Acceptor (MNXM8975) + H2O (WATER)
Not balanced or not checked.
EC numbers: 1.17.99.4 (uracil/thymine dehydrogenase)

The same reaction in each source database:
- ModelSEED rxn27424 (uracil/thymine dehydrogenase; URACIL-DEHYDROGENASE-RXN.c; uracil dehydrogenase; uracil oxidase; uracil-thymine oxidase; uracil:acceptor oxidoreductase): H2O + Uracil + Acceptor = 2 H+ + Malonylurea + Donor-H2
